Starch and sucrose metabolism (PW002481)

Organism: Saccharomyces cerevisiae S288C
Source: YMDB

Proteins
Probable trehalase (NTH2, YBR001C, P35172); Vacuolar acid trehalase (ATH1, YPR026W, P48016); Neutral trehalase (NTH1, YDR001C, P32356); Trehalose-phosphatase (TPS2, YDR074W, P31688); Ectonucleotide pyrophosphatase/phosphodiesterase 1 (NPP1, YCR026C, P25353); Ectonucleotide pyrophosphatase/phosphodiesterase 2 (NPP2, YEL016C, P39997); Phosphoglucomutase-2 (PGM2, YMR105C, P37012); Phosphoglucomutase-1 (PGM1, YKL127W, P33401); Hexokinase-2 (HXK2, YGL253W, P04807); Putative hexokinase YLR446W (NGK1, YLR446W, Q06204); Hexokinase-1 (HXK1, YFR053C, P04806); Glucose-6-phosphate isomerase (PGI1, YBR196C, P12709); Putative glucokinase-2 (EMI2, YDR516C, Q04409); Glucokinase-1 (GLK1, YCL040W, P17709); 1,3-beta-glucan synthase component FKS1 (FKS1, YLR342W, P38631); Probable UTP--glucose-1-phosphate uridylyltransferase (YHL012W, P38709); 1,3-beta-glucan synthase component FKS3 (FKS3, YMR306W, Q04952); 1,3-beta-glucan synthase component GSC2 (GSC2, YGR032W, P40989); UTP--glucose-1-phosphate uridylyltransferase (UGP1, YKL035W, P32861); Alpha,alpha-trehalose-phosphate synthase [UDP-forming] 56 kDa subunit (TPS1, YBR126C, Q00764); Phosphoglucomutase YMR278W (PRM15, YMR278W, Q03262); Alpha-glucosidase MAL32 (MAL32, YBR299W, P38158); Glucan 1,3-beta-glucosidase 2 (EXG2, YDR261C, P52911); Sporulation-specific glucan 1,3-beta-glucosidase (SPR1, YOR190W, P32603); Glucosidase 2 subunit alpha (ROT2, YBR229C, P38138); Alpha-glucosidase MAL12 (MAL12, YGR292W, P53341); Probable alpha-glucosidase YIL172C/YJL221C (IMA3, YIL172C, P40439); Glucan 1,3-beta-glucosidase I/II (EXG1, YLR300W, P23776); Alpha-glucosidase MAL62 (MAL62, P07265); Glucan 1,3-beta-glucosidase (BGL2, YGR282C, P15703); Invertase 1 (SUC1, P10594); Invertase 3 (SUC3, P10595); Glycogen debranching enzyme (GDB1, YPR184W, Q06625); Glucoamylase, intracellular sporulation-specific (SGA1, YIL099W, P08019); Invertase 4 (SUC4, P10596); Invertase 5 (SUC5, P10597); Invertase 2 (SUC2, YIL162W, P00724); Oligo-1,6-glucosidase (FSP2, YGR287C, P53051); Glycogen phosphorylase (GPH1, YPR160W, P06738); Trehalose synthase complex regulatory subunit TPS3 (TPS3, YMR261C, P38426); Glycogen [starch] synthase isoform 2 (GSY2, YLR258W, P27472); Glycogen [starch] synthase isoform 1 (GSY1, YFR015C, P23337); Polygalacturonase (PGU1, YJR153W, P47180); 1,4-alpha-glucan-branching enzyme (GLC3, YEL011W, P32775); Invertase 7 (SUC7, P07635); Trehalose synthase complex regulatory subunit TSL1 (TSL1, YML100W, P38427)

Metabolites
Trehalose; Adenosine triphosphate; Trehalose 6-phosphate; Beta-D-Glucose; Uridine diphosphate glucose; Pyrophosphate; alpha,alpha-trehalose 6-phosphate; Glyceric acid 1,3-biphosphate; Alpha-D-Glucose; D-Glucose; Glucose 1-phosphate; Uridine 5'-diphosphate; Beta-D-Glucose 6-phosphate; Uridine triphosphate; 3-Phosphoglyceric acid; Calcium(2+); Pyridoxal 5'-phosphate; UDP-D-glucose; Maltose; D-Fructose; aldehydo-D-galacturonate; 3-phospho-D-glyceric acid; aldehydo-D-Xylose; Cellobiose; Glycogen; water; Pectin; Sucrose; phosphate; ADP; Glucose 6-phosphate; alpha-D-glucose 1-phosphate; Chloride; Amylose; Alpha-D-Glucose 1,6-bisphosphate; Beta-D-Fructose 6-phosphate; Dextrin; alpha-D-glucose 6 phosphate; sucrose-6-phosphate; 1,3-beta-D-Glucan

Reactions of these enzymes among the pathway's metabolites
1. Adenosine triphosphate + Beta-D-Glucose => ADP + Beta-D-Glucose 6-phosphate; enzyme: Putative glucokinase-2 (EMI2)
2. Beta-D-Glucose 6-phosphate <=> Glucose 1-phosphate; enzyme: Phosphoglucomutase-2 (PGM2), Phosphoglucomutase-1 (PGM1)
3. Glucose 1-phosphate => Glucose 6-phosphate; enzyme: Phosphoglucomutase-2 (PGM2), Phosphoglucomutase-1 (PGM1)
4. Glucose 1-phosphate + Uridine triphosphate => Uridine diphosphate glucose + Pyrophosphate; enzyme: Probable UTP--glucose-1-phosphate uridylyltransferase (P38709), UTP--glucose-1-phosphate uridylyltransferase (UGP1)
5. Uridine diphosphate glucose + alpha-D-glucose 6 phosphate => Uridine 5'-diphosphate + Trehalose 6-phosphate; enzyme: Trehalose-phosphatase (TPS2), Alpha,alpha-trehalose-phosphate synthase [UDP-forming] 56 kDa subunit (TPS1), Trehalose synthase complex regulatory subunit TPS3 (TPS3), Trehalose synthase complex regulatory subunit TSL1 (TSL1)
6. Trehalose 6-phosphate + water <=> Trehalose + phosphate; enzyme: Trehalose-phosphatase (TPS2), Alpha,alpha-trehalose-phosphate synthase [UDP-forming] 56 kDa subunit (TPS1), Trehalose synthase complex regulatory subunit TPS3 (TPS3), Trehalose synthase complex regulatory subunit TSL1 (TSL1)
7. Trehalose + water <=> D-Glucose; enzyme: Probable trehalase (NTH2), Vacuolar acid trehalase (ATH1), Neutral trehalase (NTH1)
8. D-Glucose + Adenosine triphosphate => Glucose 6-phosphate + ADP; enzyme: Putative glucokinase-2 (EMI2)
9. Uridine diphosphate glucose + Glucose 6-phosphate => Uridine 5'-diphosphate + Trehalose 6-phosphate; enzyme: Trehalose-phosphatase (TPS2), Alpha,alpha-trehalose-phosphate synthase [UDP-forming] 56 kDa subunit (TPS1), Trehalose synthase complex regulatory subunit TPS3 (TPS3), Trehalose synthase complex regulatory subunit TSL1 (TSL1)
10. D-Glucose + Adenosine triphosphate => Glucose 6-phosphate + Adenosine diphosphate; enzyme: Putative glucokinase-2 (EMI2)
11. Adenosine triphosphate + D-Glucose => Beta-D-Glucose 6-phosphate + hydron + ADP; enzyme: Glucokinase-1 (GLK1)
12. Uridine diphosphate glucose => Amylose + Uridine 5'-diphosphate; enzyme: Glycogen [starch] synthase isoform 2 (GSY2)
13. amylose => Glycogen + water [cytoplasm] (PMID 19321003, 18846089); enzyme: 1,4-alpha-glucan-branching enzyme (GLC3)
14. Glycogen + water => D-Glucose; enzyme: Glycogen debranching enzyme (GDB1), Glucoamylase, intracellular sporulation-specific (SGA1)
15. Uridine diphosphate glucose + Glycogen <=> Uridine 5'-diphosphate + Glycogen; enzyme: Glycogen [starch] synthase isoform 2 (GSY2), Glycogen [starch] synthase isoform 1 (GSY1)
16. Amylose => Glycogen; enzyme: 1,4-alpha-glucan-branching enzyme (GLC3)
17. Glucose 1-phosphate + Uridine triphosphate + hydron => Uridine diphosphate glucose + Uridine 5'-diphosphate; enzyme: UTP--glucose-1-phosphate uridylyltransferase (UGP1)
18. Glucose 1-phosphate + Glyceric acid 1,3-biphosphate => Alpha-D-Glucose 1,6-bisphosphate + 3-Phosphoglyceric acid; enzyme: Phosphoglucomutase YMR278W (PRM15)
19. 1,3-beta-D-Glucan + Uridine 5'-diphosphate <=> Uridine diphosphate glucose + 1,3-beta-D-Glucan; enzyme: 1,3-beta-glucan synthase component FKS1 (FKS1), 1,3-beta-glucan synthase component FKS3 (FKS3)
20. Maltose + water => D-Glucose; enzyme: Alpha-glucosidase MAL32 (MAL32), Alpha-glucosidase MAL12 (MAL12), Oligo-1,6-glucosidase (FSP2)
21. Dextrin => Alpha-D-Glucose; enzyme: Glucosidase 2 subunit alpha (ROT2)
22. Alpha-D-Glucose + Adenosine triphosphate => Glucose 6-phosphate + ADP; enzyme: Putative glucokinase-2 (EMI2)
23. Alpha-D-Glucose + 1,3-beta-D-Glucan <=> 1,3-beta-D-Glucan + water; enzyme: Glucan 1,3-beta-glucosidase 2 (EXG2), Sporulation-specific glucan 1,3-beta-glucosidase (SPR1), Glucan 1,3-beta-glucosidase I/II (EXG1), Glucan 1,3-beta-glucosidase (BGL2)
24. Alpha-D-Glucose => Glycogen; enzyme: Glucosidase 2 subunit alpha (ROT2)
25. Maltose => Alpha-D-Glucose; enzyme: Glucosidase 2 subunit alpha (ROT2)
26. sucrose-6-phosphate + water => D-Fructose + Beta-D-Glucose 6-phosphate; enzyme: Invertase 2 (SUC2)
27. D-Fructose + Adenosine triphosphate => Beta-D-Fructose 6-phosphate + Adenosine triphosphate + hydron; enzyme: Hexokinase-2 (HXK2), Hexokinase-1 (HXK1)
28. Beta-D-Fructose 6-phosphate <=> Glucose 6-phosphate; enzyme: Glucose-6-phosphate isomerase (PGI1)
29. Adenosine triphosphate + D-Fructose => ADP + Beta-D-Fructose 6-phosphate; enzyme: Hexokinase-2 (HXK2), Putative hexokinase YLR446W (NGK1), Hexokinase-1 (HXK1), Putative glucokinase-2 (EMI2), Glucokinase-1 (GLK1)
30. Alpha-D-Glucose + D-Fructose <= Sucrose + water; enzyme: Glucosidase 2 subunit alpha (ROT2)
31. Sucrose + water => D-Fructose + Alpha-D-Glucose; enzyme: Invertase 2 (SUC2)
32. sucrose-6-phosphate + water <=> D-Fructose + Glucose 6-phosphate; enzyme: Invertase 2 (SUC2)